Working model
The cAMP Effectors Epac and PKA are Involved in the Hepatic Cystogenesis of an Animal Model of ARPKD. Jesús M. Banales, et al. Hepatology. ;49(1):160-174. PMC3063896, Figure 9

Working model. Downstream effectors of the cAMP, Epac and PKA, differentially affect cell proliferation in cultured normal and PCK rat cholangiocytes. In normal cholangiocytes, Epac activation stimulates proliferation, while PKA activation suppresses this process. These effects involved ERK1/2 phosphorylation and dephosphorylation, respectively. However, in PCK cholangiocytes, which over-express Epac1, Epac2 and PKA RIβ and have decreased intracellular Ca2+, Epac and PKA both increase cell proliferation via MEK-ERK1/2 pathway. PKA-stimulated hyperproliferation of PCK cholangiocytes appears to be associated with decreased intracellular Ca2+ levels in these cells. Restoration of intracellular Ca2+ levels in cystic cholangiocytes activates PI3K and AKT signaling, that subsequently inhibits the PKA-associated proliferation observed in the original situation of low intracellular Ca2+. Epac-associated proliferation is not affected by changes in intracellular Ca2+ levels.
